Level of organisation: Molecular
Cell type: eukaryotic cell
Component: process sodium channel inhibitor activity (GO:0019871), object sodium channel protein type 1 subunit alpha (PR:000002095), action decreased
Component: process signaling (GO:0023052), object sodium channel protein type 1 subunit alpha (PR:000002095), action decreased
Downstream events: Decreased, Sodium conductance 1; Decreased, sodium conductance 2; Altered, Action Potential

Name: Inhibition, sodium channel
Key event 584, AOP-Wiki

Part of:
- Sodium channel inhibition leading to reduced survival (AOP 91, as molecular initiating event)
- sodium channel inhibition leading to increased predation (AOP 93, as molecular initiating event)
- Sodium channel inhibition leading to congenital malformations (AOP 94, as molecular initiating event)
- Sodium channel (Nav1.1) inhibition leading to population decline (AOP 197, as molecular initiating event)
- Inhibition of Voltage-gated sodium channels (Na⁺ channels)  leading to heart failure (AOP 553, as molecular initiating event)

How it works:
Voltage-gated sodium channels consist of an alpha subunit and auxiliary beta subunits. The alpha subunit is the ion pore-forming component of the channel and is organized into four homologous domains (I- IV), each with six trans-membrane alpha helices (S1-S6). Between the S5 and S6 segments, there is a pore loop which is a primary target for anti-epileptic drugs. The segments between S5 and S6 in each of the four domains create extracellular pore loops. Amino acid changes in the poor loops within domains II and IV determine if the ion channel is sensitive to sodium or calcium ions. Anti-epileptic, anti-arrhythmic and anesthetics all may bind this same site, but their action may be voltage-specific. For example, phenytoin is an ineffective block of hyperpolarized (e.g., -100mV) sodium channels, but is more effective at blocking progressively depolarized potentials (e.g., -80 to -30 mV).

How it is measured or detected:
Voltage-clamp recordings of sodium currents is a general means of detection. ToxCast assay NVS_IC_rNaCh_site 2 also measures binding to the sodium channel receptor.

References:
Ragsdale, D.S. and Avoli, M. 1998. Sodium channels as molecular targets for antiepileptic drugs. Brain Research Reviews 26:16-28.
Pless, S.A., Galpin, J.D., Frankel, A., and Ahern, C.A. 2011. Molecular basis for class Ib anti-arrhythmic inhibition of cardiac sodium channels. Nat Commun 2:351.